Compound: Psychotridine
KEGG compound C09233

Properties:
- Formula: C55H62N10
- Exact mass: 862.5159
- Mol weight: 863.15

Classification:
- Phytochemical compounds > Alkaloids > Alkaloids derived from tryptophan and anthranilic acid > Indole alkaloids

Cross-references:
- CAS: 52617-25-1
- PubChem: 11424
- ChEBI: 8621
- KNApSAcK: C00001759
- J-GLOBAL: J145.262B
